Possible Homo sapiens genes, matched automatically to the figure's text: ATG7, EGFR, MTOR, STAT3

Caption: Activation of autophagy process by extracellular vesicles. This figure summarizes the activation of autophagy process by extracellular vesicles. After the extracellular vesicles carrying a variety of biologically active substances enter the cells, the autophagy is initiated mainly by two ways. One of them is that extracellular vesicles directly release active substances that activate autophagy, such as MiR-7, 14-3-3, Beclin-1, ATG7, etc. Another more important way is that extracellular vesicles activate multiple autophagy signaling pathways. A large number of autophagosomes form after autophagy is activated by extracellular vesicles. These autophagosomes then encapsulate harmful substances such as extracellular vesicles, multivesicular bodies, and damaged mitochondria, which are ultimately delivered to lysosomes for dissolution to maintain cell homeostasis.
Paper: Extracellular vesicles degradation pathway based autophagy lysosome pathway. Jun Zheng, et al. Am J Transl Res. 2019;11(3):1170-1183. PMC6456539, F2
Pathway figure: Activation of autophagy process by extracellular vesicles
